Rapamycin biosynthetic gene cluster (DoBISCUIT) (part 2 of 2)

Organism: Streptomyces hygroscopicus; strain NRRL 5491

- rapO (Rapam_00160, X86780 91767-91534, -): putative ferredoxin. 4.5 electron carrier
  PMID 7644502: The biosynthetic gene cluster for the polyketide immunosuppressant rapamycin. (Proc Natl Acad Sci U S A. , 1995) PMID 8635730: Organisation of the biosynthetic gene cluster for rapamycin in Streptomyces hygroscopicus: analysis of genes flanking the polyketide synthase. (Gene. , 1996) Curator's comment: [PMID: 7644502](1995) rapamycin生合成gene clusterの報告。配列解析。 RapO: ferredoxin 詳細記載なし --- [PMID: 8635730](1996) PKS flanking genesの配列解析。 rapOは[3Fe-4S] clustersを含んだauthentic ferredoxinsに似た確かな配列を持つ小さな酸性タンパクをコード。 CYP450は電子伝達を必要とする。 rapOはCYP450をコードするrapNに隣接、翻訳共役するだろう。 もうひとつのCYP450をコードするrapJとの関連は不明。 Related Reference ACC P29603 PmId PMID 8045914: ( , ) Curator's comment: Blast list外、id30.16%, 4e-04 Pyrococcus furiosus_fdxA Ferredoxin ferredoxin gene fdxAのクローニング、シークエンス、E.coliで発現して得たrecombinant ferredoxinとnative ferredoxinsの特性を比較して一致を確認している。
- rapN (Rapam_00170, X86780 92978-91764, -): cytochrome P450. C-27 hydroxylate; 3.3 modification reduction
  PMID 7644502: The biosynthetic gene cluster for the polyketide immunosuppressant rapamycin. (Proc Natl Acad Sci U S A. , 1995) PMID 8635730: Organisation of the biosynthetic gene cluster for rapamycin in Streptomyces hygroscopicus: analysis of genes flanking the polyketide synthase. (Gene. , 1996) PMID 11372782: Deletion of rapQONML from the rapamycin gene cluster of Streptomyces hygroscopicus gives production of the 16-O-desmethyl-27-desmethoxy analog. (J Antibiot (Tokyo). , 2001) PMID 16990929: Rapamycin biosynthesis: Elucidation of gene product function. (Org Biomol Chem. , 2006) Curator's comment: [PMID: 7644502](1995) rapamycin生合成gene clusterの報告。配列解析。 RapN: Cytochrome P450 rapJとrapNの遺伝子産物はcytochrome P450 enzymesに似ており、C-9 and C-27 (and possibly also C-26 or C-32)をhydroxylateするかもしれない。 --- [PMID: 8635730](1996) PKS flanking genesの配列解析。 RapJとRapNという2つのcytochrome P-450 monooxygenases (P450s)があり、これらはmacrocycleの'late' modificationに関与している可能性がある。 --- [PMID: 11372782](2001) rapQONMLのdeletion mutantはpipecolateを添加すると、rapamycinの代わりにanalog 16-O-desmethyl-27-desmethoxyrapamycinを産生した。これは、rapNによってコードされるP450 hydroxylaseがC-27に特異的で、rapQとrapM によってコードされるO-methyltransferasesがC-16 and C-27でのhydroxyl基をメチル化することを示す。 -- [PMID: 16990929](2006) rapKIJMNOQL deletion mutant S.hygroscopicus MG2-10の相補実験で、rapNを含んだ株では特異的にC-27がhydroxylationされた産物が得られる。
- rapM (Rapam_00180, X86780 93945-92992, -): C-16 O-methyltransferase. 3.2 modification methylation; EC 2.1.1.-
  PMID 7644502: The biosynthetic gene cluster for the polyketide immunosuppressant rapamycin. (Proc Natl Acad Sci U S A. , 1995) PMID 8635730: Organisation of the biosynthetic gene cluster for rapamycin in Streptomyces hygroscopicus: analysis of genes flanking the polyketide synthase. (Gene. , 1996) PMID 11372782: Deletion of rapQONML from the rapamycin gene cluster of Streptomyces hygroscopicus gives production of the 16-O-desmethyl-27-desmethoxy analog. (J Antibiot (Tokyo). , 2001) PMID 16990929: Rapamycin biosynthesis: Elucidation of gene product function. (Org Biomol Chem. , 2006) Curator's comment: [PMID: 7644502](1995) rapamycin生合成gene clusterの報告。配列解析。 RapM: methyltransferase --- [PMID: 8635730](1996) PKS flanking genesの配列解析。 three potential SAM-dependent O-methyltransferases (MTases), RapI, RapM and RapQ. これらはmacrocycleの後期修飾に関与している可能性がある。 --- [PMID: 11372782](2001) rapQONMLのdeletion mutantはpipecolateを添加すると、rapamycinの代わりにanalog 16-O-desmethyl-27-desmethoxyrapamycinを産生した。これは、rapNによってコードされるP450 hydroxylaseがC-27に特異的で、rapQとrapM によってコードされるO-methyltransferasesがC-16 and C-27でのhydroxyl基をメチル化することを示す。 -- [PMID: 16990929](2006) rapKIJMNOQL deletion mutant S.hygroscopicus MG2-10をrapMで相補すると、C-16でのみO-methylationされたpre-rapamycin(PKSから放出された後の最初の中間体。未修飾aglycon.)が得られる。 また、rapMを発現したS.lividans TK24株にpre-rapamycinを与えると、同じ化合物が得られた。 rapKIJMNOQL deletion mutant S.hygroscopicus MG2-10をrapMNOで相補すると、C-27でhydroxylateされ、C-16でmethylateされたpre-rapamycinを蓄積。 よって、RapMはC-16に特異的なO-methylationを担う。
- rapL (Rapam_00190, X86780 95078-94047, -): lysine cyclodeaminase. L-pipecolate; 2.1 modification addition of extender units
  PMID 7644502: The biosynthetic gene cluster for the polyketide immunosuppressant rapamycin. (Proc Natl Acad Sci U S A. , 1995) PMID 8635730: Organisation of the biosynthetic gene cluster for rapamycin in Streptomyces hygroscopicus: analysis of genes flanking the polyketide synthase. (Gene. , 1996) PMID 9473033: Mutational biosynthesis of novel rapamycins by a strain of Streptomyces hygroscopicus NRRL 5491 disrupted in rapL, encoding a putative lysine cyclodeaminase. (J Bacteriol. , 1998) PMID 16536560: Biosynthesis of pipecolic acid by RapL, a lysine cyclodeaminase encoded in the rapamycin gene cluster. (J Am Chem Soc. , 2006) Curator's comment: [PMID: 7644502](1995) rapamycin生合成gene clusterの報告。配列解析。 RapL: lysine cyclodeaminase -- [PMID: 8635730](1996) PKS flanking genesの配列解析。 L-lysine→L-pipecolateへのcyclodeaminationを提唱。 その活性にはNADPを必要とするかもしれない。 -- [PMID: 9473033](1998) rapLのmutant作成。L-pipecolateを加えた培地で育ったものはrapamycin産生量が回復。 -- [PMID: 16536560](2006) abst only RapLをE.coliで過剰発現、精製、isotopically labeled substratesを使ってcyclodeaminase反応の機構的詳細(alpha-amineの減少、alpha-carbonにおけるH原子の保持)を確かめている。
- rapK (Rapam_00200, X86780 95430-96434, +): putative chorismatase putative chorismate hydrolase. 4,5-dihydroxycyclohex-1-ene carboxylic acid; 2.2 modification addition of starter unit
  PMID 7644502: The biosynthetic gene cluster for the polyketide immunosuppressant rapamycin. (Proc Natl Acad Sci U S A. , 1995) PMID 8635730: Organisation of the biosynthetic gene cluster for rapamycin in Streptomyces hygroscopicus: analysis of genes flanking the polyketide synthase. (Gene. , 1996) PMID 15127450: Isolation and characterization of pre-rapamycin, the first macrocyclic intermediate in the biosynthesis of the immunosuppressant rapamycin by S. hygroscopicus. (Angew Chem Int Ed Engl. , 2004) PMID 21383123: Biosynthesis of the immunosuppressants FK506, FK520, and rapamycin involves a previously undescribed family of enzymes acting on chorismate. (Proc Natl Acad Sci U S A. , 2011) Curator's comment: [PMID: 7644502](1995) [PMID: 8635730](1996) cluster genesの報告。 -- [PMID:21383123](2011) rapamycin生合成において、(4R,5R)-4,5-dihydroxycyclohex-1-enecarboxylic acid(=DHCHC)がstarter unit前駆体であり、その産生にはrapKが必須なことがわかっている(ref[PMID: 15127450])。 rapK deletion mutantはrapamycin非産生。 rapK, FK506 or FK520 gene cluster由来fkbOの発現や、DHCHC添加で補完され、rapamycin産生を回復する。 よってrapK, fkbOは同じ機能を持つ。 FK520 gene clusterのfkbOをE.coli発現、精製。 このタンパクでChorismateは(4R,5R)-4,5-dihydroxycyclohexa-1,5-dienecarboxylic acid(=DCDC)へ変換されたことを、産物解析により確認。 kinetic parametersは反応産物pyruvateをモニターして測定。 chorismate + H2O → DCDC + pyruvate rapK deletion mutantはstarter unitが3-hydroxybenzoateのBC325を蓄積。 uncharacterized hyg clusterにあるhyg5がchorismate→3-hydroxybenzoateへの変換を担うことも確認している。 Related Reference ACC Q9KID9 NITE Asco_00150 PmId PMID 21383123:
- rapJ (Rapam_00210, X86780 96465-97625, +): cytochrome P450. C-9 keto group formation; 3.3 modification reduction
  PMID 7644502: The biosynthetic gene cluster for the polyketide immunosuppressant rapamycin. (Proc Natl Acad Sci U S A. , 1995) PMID 8635730: Organisation of the biosynthetic gene cluster for rapamycin in Streptomyces hygroscopicus: analysis of genes flanking the polyketide synthase. (Gene. , 1996) PMID 11372782: Deletion of rapQONML from the rapamycin gene cluster of Streptomyces hygroscopicus gives production of the 16-O-desmethyl-27-desmethoxy analog. (J Antibiot (Tokyo). , 2001) PMID 16990929: Rapamycin biosynthesis: Elucidation of gene product function. (Org Biomol Chem. , 2006) Curator's comment: [PMID: 7644502](1995) rapamycin生合成gene clusterの報告。配列解析。 RapJ: Cytochrome P450 rapJとrapNの遺伝子産物はcytochrome P450 enzymesに似ており、C-9 and C-27 (and possibly also C-26 or C-32)をhydroxylateするかもしれない。 --- [PMID: 8635730](1996) PKS flanking genesの配列解析。 RapJとRapNという2つのcytochrome P-450 monooxygenases (P450s)があり、これらはmacrocycleの'late' modificationに関与している可能性がある。 -- [PMID: 11372782](2001) RapNはC-27でのhydroxylationをすることがdeletion mutantで確認されたので、消去法でRapJがC-9でのhydroxylationをするのかもと言っている。実験はされてない。 -- [PMID: 16990929](2006) rapKIJMNOQL deletion mutant S.hygroscopicus MG2-10の相補実験で、rapJを含んだ株の産物ではC-9 keto基が見られた。 rapJのみの相補で得られた化合物にはmethoxy基は存在しなかった。 rapJ, rapKJを発現したS.lividans TK24にpre-rapamycin(PKSから放出された後の最初の中間体。未修飾aglycon。)を与えると同じ化合物が得られた。 よって、RapJはC-9 keto基を形成するため、酸素挿入の2ラウンドを実施する驚くべき能力を持つと示唆される。 Related Reference ACC P77977 PmId PMID 8752344: Characterization of methyltransferase and hydroxylase genes inv
- rapI (Rapam_00220, X86780 97622-98404, +): C-39 O-methyltransferase. 3.2 modification methylation; EC 2.1.1.-
  PMID 7644502: The biosynthetic gene cluster for the polyketide immunosuppressant rapamycin. (Proc Natl Acad Sci U S A. , 1995) PMID 8635730: Organisation of the biosynthetic gene cluster for rapamycin in Streptomyces hygroscopicus: analysis of genes flanking the polyketide synthase. (Gene. , 1996) PMID 11372782: Deletion of rapQONML from the rapamycin gene cluster of Streptomyces hygroscopicus gives production of the 16-O-desmethyl-27-desmethoxy analog. (J Antibiot (Tokyo). , 2001) PMID 16990929: Rapamycin biosynthesis: Elucidation of gene product function. (Org Biomol Chem. , 2006) Curator's comment: [PMID: 7644502](1995) rapamycin生合成gene clusterの報告。配列解析。 ORF I: ? --- [PMID: 8635730](1996) PKS flanking genesの配列解析。 three potential SAM-dependent O-methyltransferases (MTases), RapI, RapM and RapQ. これらはmacrocycleの'late' modificationに関与している可能性がある。 -- [PMID: 11372782](2001) RapMとRapQはC-16 and C-27でのhydroxyl基をメチル化することが実験されているので、消去法でRapIが残りのC-39 hydroxylでのmethylationをするようだと言っている。 -- [PMID: 16990929](2006) rapKIJMNOQL deletion mutant S.hygroscopicus MG2-10をrapIで相補すると、C-39でのみO-methylationされたpre-rapamycin(PKSから放出された後の最初の中間体。未修飾aglycon.)が得られる。 また、rapIを発現したS.lividans TK24株にpre-rapamycinを与えると、同じ化合物が得られた。 rapKIJMNOQL deletion mutant S.hygroscopicus MG2-10をrapINOで相補すると、C-27でhydroxylateされ、C-39でmethylateされたpre-rapamycinを蓄積。 よって、RapIはC-39に特異的なO-methylationを担う。 Related Reference ACC Q9KID5 NITE Asco_00190 PmId PMID 8752344: Characterization of methyltransferase and hydroxylase genes involved in
- orfH rapH (Rapam_00230, X86780 101085-98467, -): LuxR family transcriptional activator. 4.1 transcriptional regulator
  note: putative
  PMID 7644502: The biosynthetic gene cluster for the polyketide immunosuppressant rapamycin. (Proc Natl Acad Sci U S A. , 1995) PMID 8635730: Organisation of the biosynthetic gene cluster for rapamycin in Streptomyces hygroscopicus: analysis of genes flanking the polyketide synthase. (Gene. , 1996) PMID 17468238: Roles of rapH and rapG in positive regulation of rapamycin biosynthesis in Streptomyces hygroscopicus. (J Bacteriol. , 2007) PMID 26608164: Interspecies Complementation of the LuxR Family Pathway-Specific Regulator Involved in Macrolide Biosynthesis. (J Microbiol Biotechnol. , 2016) Curator's comment: [PMID: 7644502](1995) rapamycin生合成gene clusterの報告。配列解析。 ORF H: putative regulator of cholesterol oxidase --- [PMID: 8635730](1996) PKS flanking genesの配列解析。 N末にcanonical P-loop consensusにマッチするpotential ATP-binding motifを含む。 C末付近にDNA-binding motifを含む。 -- [PMID: 17468238](2007) figの様子を見る限り、ORF H = rapH rapH and rapGの遺伝子産物はそれぞれ、LAL(large ATP-binding regulators of the LuxR family) and AraCという2つの異なるfamilyのranscriptional activatorsと類似性を示す。どちらかの遺伝子の過剰発現はrapamycin生合成においてかなりの増加をもたらし、両者の削除は抗生物質産生を完全に失う。相補実験から、rapamycin生合成のためにRapG regulatorは必須であり、RapH regulatorは支持的であることが示された。rapamycin PKSのpromoterでのrapH and rapG遺伝子産物の直接的効果はreporter systemとしてchalcone synthase gene rppAを使って観察された。 --- [PMID: 26608164](2016) Streptomyces venezuelaeでのrapHの異種性発現はpikromycin産生を拡大し、pikD deletion mutantでは補完することができる。
- orfG rapG (Rapam_00240, X86780 101422-102414, +): AraC family transcriptional activator. 4.1 transcriptional regulator
  PMID 7644502: The biosynthetic gene cluster for the polyketide immunosuppressant rapamycin. (Proc Natl Acad Sci U S A. , 1995) PMID 8635730: Organisation of the biosynthetic gene cluster for rapamycin in Streptomyces hygroscopicus: analysis of genes flanking the polyketide synthase. (Gene. , 1996) PMID 17468238: Roles of rapH and rapG in positive regulation of rapamycin biosynthesis in Streptomyces hygroscopicus. (J Bacteriol. , 2007) Curator's comment: [PMID: 7644502](1995) rapamycin生合成gene clusterの報告。配列解析。 ORF G: helix-turn-helix DNA-binding protein? --- [PMID: 8635730](1996) PKS flanking genesの配列解析。 中央部にDNA bindingのためのHTH motifを持つ。 -- [PMID: 17468238](2007) figの様子を見る限り、ORF G = rapG rapH and rapGの遺伝子産物はそれぞれ、LAL(large ATP-binding regulators of the LuxR family) and AraCという2つの異なるfamilyのranscriptional activatorsと類似性を示す。どちらかの遺伝子の過剰発現はrapamycin生合成においてかなりの増加をもたらし、両者の削除は抗生物質産生を完全に失う。相補実験から、rapamycin生合成のためにRapG regulatorは必須であり、RapH regulatorは支持的であることが示された。rapamycin PKSのpromoterでのrapH and rapG遺伝子産物の直接的効果はreporter systemとしてchalcone synthase gene rppAを使うことが観察された。
- orfF (Rapam_00250, X86780 103788-102427, -): putative major facilitator superfamily transporter. 4.3 transport
  PMID 7644502: The biosynthetic gene cluster for the polyketide immunosuppressant rapamycin. (Proc Natl Acad Sci U S A. , 1995) PMID 8635730: Organisation of the biosynthetic gene cluster for rapamycin in Streptomyces hygroscopicus: analysis of genes flanking the polyketide synthase. (Gene. , 1996) Curator's comment: [PMID: 7644502](1995) rapamycin生合成gene clusterの報告。配列解析。 ORF F: membrane transport protein? --- [PMID: 8635730](1996) PKS flanking genesの配列解析。 配列DBに一致なし。 Family/Domain FD IPR011701 Curator's comment: [IPR011701] Major facilitator superfamily (Family)
- orfE (Rapam_00260, X86780 105198-103801, -): hypothetical protein. 5.4 hypothetical protein
  PMID 7644502: The biosynthetic gene cluster for the polyketide immunosuppressant rapamycin. (Proc Natl Acad Sci U S A. , 1995) PMID 8635730: Organisation of the biosynthetic gene cluster for rapamycin in Streptomyces hygroscopicus: analysis of genes flanking the polyketide synthase. (Gene. , 1996) Curator's comment: [PMID: 7644502](1995) rapamycin生合成gene clusterの報告。配列解析。 ORF E: ? --- [PMID: 8635730](1996) PKS flanking genesの配列解析。 配列DBに一致なし。
- orfD (Rapam_00270, X86780 105445-106608, +): hypothetical protein. 5.4 hypothetical protein
  PMID 7644502: The biosynthetic gene cluster for the polyketide immunosuppressant rapamycin. (Proc Natl Acad Sci U S A. , 1995) PMID 8635730: Organisation of the biosynthetic gene cluster for rapamycin in Streptomyces hygroscopicus: analysis of genes flanking the polyketide synthase. (Gene. , 1996) Curator's comment: [PMID: 7644502](1995) rapamycin生合成gene clusterの報告。配列解析。 ORF D: ? --- [PMID: 8635730](1996) PKS flanking genesの配列解析。 配列DBに一致なし。
- orfDD (Rapam_00280, X86780 106758-107379, +): putative pyridoxal phosphate-dependent enzyme(fragment). 5.2 function unknown

PKS Type: PKS-NRPS hybrid
Starter Unit: 4,5-dihydroxycyclohex-1-ene carboxylic acid
Chain Length: 15
Sugar Unit: none
Classification: Other Macrocyclic Lactone
Activity: Immunosuppressive, Antitumor, Neuroprotective, Antiaging
Composition: C51H79NO13, Rapamycin

References
The biosynthetic gene cluster for the polyketide immunosuppressant rapamycin. Schwecke T, Aparicio JF, Molnar I, Konig A, Khaw LE, Haydock SF, Oliynyk M, Caffrey P, Cortes J, Lester JB, et al.. Proc Natl Acad Sci U S A. 92 (1995) 7839-43, PMID 7644502
Organisation of the biosynthetic gene cluster for rapamycin in Streptomyces hygroscopicus: analysis of genes flanking the polyketide synthase. Molnar I, Aparicio JF, Haydock SF, Khaw LE, Schwecke T, Konig A, Staunton J, Leadlay PF. Gene. 169 (1996) 1-7, PMID 8635730
Organization of the biosynthetic gene cluster for rapamycin in Streptomyces hygroscopicus: analysis of the enzymatic domains in the modular polyketide synthase. Aparicio JF, Molnar I, Schwecke T, Konig A, Haydock SF, Khaw LE, Staunton J, Leadlay PF. Gene. 169 (1996) 9-16, PMID 8635756
The pipecolate-incorporating enzyme for the biosynthesis of the immunosuppressant rapamycin--nucleotide sequence analysis, disruption and heterologous expression of rapP from Streptomyces hygroscopicus. Konig A, Schwecke T, Molnar I, Bohm GA, Lowden PA, Staunton J, Leadlay PF. Eur J Biochem. 247 (1997) 526-34, PMID 9266694
Mutational biosynthesis of novel rapamycins by a strain of Streptomyces hygroscopicus NRRL 5491 disrupted in rapL, encoding a putative lysine cyclodeaminase. Khaw LE, Bohm GA, Metcalfe S, Staunton J, Leadlay PF. J Bacteriol. 180 (1998) 809-14, PMID 9473033
Deletion of rapQONML from the rapamycin gene cluster of Streptomyces hygroscopicus gives production of the 16-O-desmethyl-27-desmethoxy analog. Chung L, Liu L, Patel S, Carney JR, Reeves CD. J Antibiot (Tokyo). 54 (2001) 250-6, PMID 11372782
Isolation and characterization of pre-rapamycin, the first macrocyclic intermediate in the biosynthesis of the immunosuppressant rapamycin by S. hygroscopicus. Gregory MA, Gaisser S, Lill RE, Hong H, Sheridan RM, Wilkinson B, Petkovic H, Weston AJ, Carletti I, Lee HL, Staunton J, Leadlay PF. Angew Chem Int Ed Engl. 43 (2004) 2551-3, PMID 15127450
Biosynthesis of pipecolic acid by RapL, a lysine cyclodeaminase encoded in the rapamycin gene cluster. Gatto GJ Jr, Boyne MT 2nd, Kelleher NL, Walsh CT. J Am Chem Soc. 128 (2006) 3838-47, PMID 16536560
Rapamycin biosynthesis: Elucidation of gene product function. Gregory MA, Hong H, Lill RE, Gaisser S, Petkovic H, Low L, Sheehan LS, Carletti I, Ready SJ, Ward MJ, Kaja AL, Weston AJ, Challis IR, Leadlay PF, Martin CJ, Wilkinson B, Sheridan RM. Org Biomol Chem. 4 (2006) 3565-8, PMID 16990929
Roles of rapH and rapG in positive regulation of rapamycin biosynthesis in Streptomyces hygroscopicus. Kuscer E, Coates N, Challis I, Gregory M, Wilkinson B, Sheridan R, Petkovic H. J Bacteriol. 189 (2007) 4756-63, PMID 17468238
Biosynthesis of rapamycin and its regulation: past achievements and recent progress. Park SR, Yoo YJ, Ban YH, Yoon YJ. J Antibiot (Tokyo). 63 (2010) 434-41, PMID 20588302
Biosynthesis of the immunosuppressants FK506, FK520, and rapamycin involves a previously undescribed family of enzymes acting on chorismate. Andexer JN, Kendrew SG, Nur-e-Alam M, Lazos O, Foster TA, Zimmermann AS, Warneck TD, Suthar D, Coates NJ, Koehn FE, Skotnicki JS, Carter GT, Gregory MA, Martin CJ, Moss SJ, Leadlay PF, Wilkinson B. Proc Natl Acad Sci U S A. 108 (2011) 4776-81, PMID 21383123
Modification of rifamycin polyketide backbone leads to improved drug activity against rifampicin-resistant Mycobacterium tuberculosis. Nigam A, Almabruk KH, Saxena A, Yang J, Mukherjee U, Kaur H, Kohli P, Kumari R, Singh P, Zakharov LN, Singh Y, Mahmud T, Lal R. J Biol Chem. 289 (2014) 21142-52, PMID 24923585
Interspecies Complementation of the LuxR Family Pathway-Specific Regulator Involved in Macrolide Biosynthesis. Mo S, Yoon YJ. J Microbiol Biotechnol. 26 (2016) 66-71, PMID 26608164
Protein-Protein Interactions, Not Substrate Recognition, Dominate the Turnover of Chimeric Assembly Line Polyketide Synthases. Klaus M, Ostrowski MP, Austerjost J, Robbins T, Lowry B, Cane DE, Khosla C. J Biol Chem. 291 (2016) 16404-15, PMID 27246853